Ortholog: mitogen-activated protein kinase 8 interacting protein 2
KEGG ortholog K04435
Symbol: MAPK8IP2, JIP2

## Pathways
* MAPK signaling pathway (map04010)

## Genes in model organisms
* Homo sapiens (human): MAPK8IP2
* Mus musculus (house mouse): Mapk8ip2
* Rattus norvegicus (rat): Mapk8ip2
* Danio rerio (zebrafish): mapk8ip2
